Pathway figure: Vitamin D Toxicity Managed with Peritoneal Dialysis
Paper: Vitamin D Toxicity Managed with Peritoneal Dialysis. Krystel Feghali, et al. Case Rep Endocrinol. 2021;2021:9912068. PMC8261186, F3
Candidate Homo sapiens genes, from OCR of the figure and alias matching: CYP2R1, CYP24A1, CYP27B1, PTH, FGF23

Caption: Pathway of vitamin D synthesis and metabolism (adapted from dietary reference intakes for calcium and vitamin D []).
